MNXR143646: R08358

Reaction: trypanothione disulfide + H(+) + L-ascorbate = L-dehydroascorbic acid + trypanothione
Mass and charge balanced.

The same reaction in each source database:
- KEGG R08358: Trypanothione + Dehydroascorbate <=> Trypanothione disulfide + Ascorbate
- ModelSEED rxn12048 (R08358): Dehydroascorbate + TSH = L-Ascorbate + H+ + TSST
